Polypeptide chain elongation in Photobacterium profundum (strain SS9)

Class: Protein biosynthesis

Member: Elongation factor P, gene efp (PBPRA3382), UniProt Q6LM11
  Location: Cytoplasm
  Function: Involved in peptide bond synthesis. Alleviates ribosome stalling that occurs when 3 or more consecutive Pro residues or the sequence PPG is present in a protein, possibly by augmenting the peptidyl transferase activity of the ribosome. Modification of Lys-34 is required for alleviation.
  Evidence for the pathway: by sequence model
Member: Elongation factor protein EfpL, gene efpL (PBPRA1915), UniProt Q6LQV7
  Location: Cytoplasm
  Function: Involved in peptide bond synthesis. Alleviates ribosome stalling at di-proline-containing sequences; in rare cases stalled nascent peptides lacking di-Pro can also be rescued.
  Evidence for the pathway: by sequence model
